# VENTX (VENT homeobox)

Organism: Homo sapiens
Source: CollecTRI
Content: signed transcription factor to target gene interactions collected from curated and text-mined resources

Activated targets (2):
- CDKN1A (cyclin dependent kinase inhibitor 1A): ExTRI, NTNU curated; PMID 21325273
- CDKN2A (cyclin dependent kinase inhibitor 2A): ExTRI, GOA, NTNU curated; PMID 21325273

Targets with no sign in the literature, counted as activated by default (3):
- RB1 (RB transcriptional corepressor 1): ExTRI; PMID 21325273
- TP53 (tumor protein p53): ExTRI; PMID 21325273
- IL6 (interleukin 6): ExTRI; PMID 24706756
